Relations of Homo sapiens MIR320A in Comparative Toxicogenomics Database, through Pathway Commons

MIR320A is affected by 17beta-estradiol [PMID 22403704]; Carbon [PMID 26068961]; aristolochic acid A [PMID 33212167]; benzo[a]pyrene [PMID 22048643]; biphenyl-4-amine [PMID 24857880]; bisphenol A [PMID 22403704]; decabromodiphenyl ether [PMID 34166751]; hydrogen peroxide [PMID 26339600]; manganese(II) chloride [PMID 28986288]; microcystin-LR [PMID 29518473]; morphine [PMID 20564181]; paracetamol [PMID 27397436, 28545106, 29067470]; progesterone [PMID 30328349].